unm_swuv2a (ZFIN:ZDB-GENE-150729-5)
Organism: Danio rerio
Type: Gene Ontology causal activity model

Annotated activities:
- ZDB-GENE-150729-5 acts causally upstream of or within liver development [mutant phenotype: PMID 25824031]
- ZDB-GENE-150729-5 acts causally upstream of or within digestive tract development [mutant phenotype: PMID 25824031]